Curated chemical-gene interactions, Comparative Toxicogenomics Database
Organism: Rattus norvegicus

Interactions in context:
- the compound inhibits the reaction [[Diethylnitrosamine co-treated with 2-Acetylaminofluorene] results in decreased activity of ALPL protein] (PMID 15554553)
- the compound inhibits the reaction [[Diethylnitrosamine co-treated with 2-Acetylaminofluorene] results in decreased activity of G6PC1 protein] (PMID 15554553)
- the compound inhibits the reaction [[Diethylnitrosamine co-treated with 2-Acetylaminofluorene] results in increased activity of GGT1 protein] (PMID 15554553)
- the compound promotes the reaction [Carbon Tetrachloride results in increased activity of GPT protein] (PMID 8627517)
- the compound inhibits the reaction [[Diethylnitrosamine co-treated with 2-Acetylaminofluorene] results in increased activity of GSTP1 protein] (PMID 15554553)

Compound: Allyl Compounds (MeSH D000498)
